Relations of Homo sapiens STAG3L1 in Comparative Toxicogenomics Database, through Pathway Commons
Gene-to-gene relations here were derived automatically, often by joining two papers through a shared chemical. They need not mean that one gene acts on the other.

STAG3L1 has its expression controlled by INS [PMID 28628672].
STAG3L1 is affected by 3-isobutyl-1-methyl-7H-xanthine [PMID 28628672]; 4,4'-sulfonyldiphenol [PMID 27685785, 28628672]; CH-223191 [PMID 28655636]; aflatoxin B1 [PMID 22100608, 27153756, 32234424]; benzo[a]pyrene [PMID 26238291]; benzo[a]pyrene diol epoxide I [PMID 26238291]; bisphenol A [PMID 29275510]; copper(II) sulfate [PMID 19549813]; cyclosporin A [PMID 27989131]; dexamethasone [PMID 28628672]; indometacin [PMID 28628672]; methylmercury chloride [PMID 28001369]; paracetamol [PMID 26690555]; silicon dioxide [PMID 25351596]; vorinostat [PMID 27188386].